# CDH16
Organism: Homo sapiens
Identifier: O75309
Protein name: Cadherin-16

Regulation collected from pathway and interaction resources:
- AR (Androgen receptor) regulates transcription of CDH16 [HTRIdb; PMID 20610535]
- Small molecules without a cited paper, each acts on CDH16: 126941 [CancerDrugsDB]
- Binding partners, no direction known: CDX2 [KEGG]

Intercellular roles and location: adhesion, cell adhesion, cell surface, plasma membrane, plasma membrane transmembrane, transmembrane, transmembrane predicted